Events in order:
1. Molecular initiating event: Ryanodine receptor activation [molecular level]
2. Molecular initiating event: Inositol triphosphate receptor activation [molecular level]
3. Key event: Increased, glutamate [molecular level]
4. Key event: decreased, Bcl-2 expression [molecular level]
5. Key event: increased, Bax expression [molecular level]
6. Key event: Activation, Microglia [cellular level]
7. Key event: Neuroinflammation [tissue level]
8. Key event: Increase, Cell injury/death [cellular level]
9. Key event: Hippocampal Physiology, Altered [tissue level]
10. Adverse outcome: Impairment, Learning and memory [individual level]
11. Adverse outcome: decreased, Intellectual Quotient [population level]
12. Adverse outcome: increased, socio-economic burden [population level]

Causal links:
- Inositol triphosphate receptor activation -> Increased, glutamate (adjacent, evidence moderate)
- Ryanodine receptor activation -> Increased, glutamate (adjacent, evidence moderate)
- Increased, glutamate -> decreased, Bcl-2 expression (adjacent, evidence high)
- Increased, glutamate -> increased, Bax expression (adjacent, evidence high)
- Increased, glutamate -> Activation, Microglia (adjacent, evidence high)
- Activation, Microglia -> Neuroinflammation (adjacent, evidence high)
- decreased, Bcl-2 expression -> Increase, Cell injury/death (adjacent, evidence high)
- increased, Bax expression -> Increase, Cell injury/death (adjacent, evidence high)
- Neuroinflammation -> Increase, Cell injury/death (adjacent, evidence high)
- Increase, Cell injury/death -> Hippocampal Physiology, Altered (adjacent, evidence high)
- Hippocampal Physiology, Altered -> Impairment, Learning and memory (adjacent, evidence high)
- Impairment, Learning and memory -> decreased, Intellectual Quotient (adjacent, evidence moderate)
- decreased, Intellectual Quotient -> increased, socio-economic burden (adjacent, evidence high)

Prototypical stressors: Chlorpyrifos (CAS 2921-88-2); Chlorpyrifos oxon (CAS 5598-15-2); Organophosphates (CAS 56-38-2, 96-64-0)

Life stages: Perinatal
Sex: Mixed

Name: Co-activation of IP3R and RyR leads to reduced IQ and increased socio-economic burden through non-cholinergic mechanisms
Adverse outcome pathway 490, AOP-Wiki. Short name: Co-activation of IP3R and RyR to lower IQ and socio-economic burden

Abstract:
Prenatal and neonatal periods are critical windows of vulnerability to environmental chemical contaminants. A growing number of epidemiological and toxicological studies suggest that exposure to pesticides during these periods may adversely affect children's health at birth as well as their developmental trajectory, with potential delayed long-term consequences. An Adverse Outcome Pathway (AOP) initiated after exposure to organophosphate pesticides, such as chlorpyrifos (CPF), resulting in decreased Intellectual Quotient (IQ) through non-cholinergic mechanisms was constructed using expert knowledges and artificial intelligence tool (such as the third-party tool AOP-helpFinder).
Indeed, despite the well-known mode of action of organophosphates as acetylcholinesterase (AchE) inhibitors, some studies have demonstrated adverse effects on neurodevelopment at doses insufficient to inhibit AchE, thus suggesting the involvement of so-called non-cholinergic mechanisms. Additionally, we have enriched the AOP by connecting the KE ‘decreased, IQ’ to a special KE ‘increased, socio-economic burden’ (see corresponding article for details). This is based on an increasing number of studies and models that highlight the long-term socio-economic impacts of stress exposure. Considering the culminating 'population' level of organization in the AOP framework (i.e., adverse effects occuring in multiple individuals within a community), we propose that this new concept, termed Cost Outcome Pathway (COP), can have significant implications at a national scale (country level).

Background:
The exposome concept, proposed by C.P. Wild in 2005, gathers all exposure sources (environmental chemicals, biological agents, physical & socio-economic factors...) to which an individual is subjected, from conception to death (Wild, C. P., 2005). Complementary to the genome approach, the exposome is an important notion for the understanding of how gene-environment interactions trigger diseases (Vineis, P., et al., 2020). The environmental contribution to the development of chronic diseases could be in the range of 70% to 90% (Rappaport, S. M., & Smith, M. T., 2010).
Agrochemicals that include biocides, herbicides, fungicides, and insecticides contribute chronically and significantly to the chemical exposome worldwide due to their extensive use in agriculture and domestic environments. In Europe, different families of man-made pesticides have been used in waves since the 1950s, notably in agriculture. For example, the organochlorines (e.g., DDT) were replaced by organophosphates (OPs), which are now progressively replaced by pyrethroids. Despite their gradual substitutions by pyrethroids in Europe, some OPs including chlorpyrifos (CPF), are still widely used and sometimes benefit from exemptions for their use (e.g., France, spinach cultivation). Recently, the National Institute of Health and Medical Research in France (INSERM) published a collective expert report identifying strong presumed risks associated with exposure to OPs (INSERM, 2022) (non-Hodgkin's lymphomas or cognitive disorders in adults and altered motor, cognitive and sensory capacities in children due to exposure during pregnancy).
Although exposure to risk factors increases the probability of acquiring an adverse outcome, the window, timespan, and dose of exposure are elements to be considered when assessing the hazardousness of a chemical. In line with the Developmental Origins of Health and Disease (DOHaD) theory, which emphasizes linkage between prenatal and postnatal exposure to environmental factors and the risk of developing several diseases later in life (Gluckman, P. D., et al., 2008), the perinatal period is a critical window of high vulnerability for neurodevelopment (Silbereis, J. C., et al., 2016). Therefore, children’s exposure to environmental pollutants (through contaminated food/air/water, direct contact through crop spraying, domestic use, etc.), may result in behavioral and/or cognitive disorders, potentially persistent through adult life (Arora, M., et al., 2017).
To have a better understanding of the putative involvement from the chemical exposome to health effects, new and innovative methods are needed. New Approaches Methodologies (NAMs) or next generation risk assessment (NGRA), referring to non-animal- based approaches, can provide information on chemical hazards and inform risk assessment (van der Zalm, A. J., et al., 2022). In 2010, Ankley et al. formalized the Adverse Outcome Pathway (AOP) framework which compile existing biological knowledge in a structured linear representation at various levels of the biological organization (molecular, cellular, individual, etc.) (Ankley, G. T., et al., 2010). Advancements in technologies, coupled with an uptick in data volume and the availability of diverse toxicological data from various sources (omics, high throughput assays, literature), facilitate the development of complex, but realistic toxicological models including AOPs (Kleinstreuer, N., & Hartung, T., 2024). As the AOP construction could be very time-intensive to compile existing heterogeneous knowledge from structured- and non-structured data, innovative computational methods based on artificial intelligence (AI), and data mining technologies are well suited. AI allows to identify, extract, and compile relevant sparse information from the wealth of available open-source data, and can be used for predictive toxicology (e.g., Abstract Sifter (Baker, N., et al., 2017), the ComptoxAI tools (Hartung T., 2023; Lin, Z., & Chou, W. C. 2022)) or others computational approaches (Baudiffier, D., et al., 2024).
Recently, AI and text-mining were used to develop AOP-helpFinder (Carvaillo, J. C., et al., 2019; Jaylet, T., et al., 2023), a tool to automatically identify, extract, and prioritize knowledge from the literature (PubMed). AOP-helpFinder has already been successfully used in several studies, as well as in the development of novel AOPs that were submitted to the AOP-Wiki database (e.g., AOP IDs 439, 441, 490, 493, 494 and 497).
The AOP concept can be extended to the socio-economic consequences of AOs (or diseases) beyond its biological information (MIE and KE). Diseases may cause suffering, moral distress, loss of earnings, and set limits in the present and future life of affected individuals in addition to decrease their quality of life, as many dimensions that are not captured by the depiction of the biological KEs in AOP. Due to these consequences, and the need for healthcare and other social cares (psychological support, economic support, ...), AOs may imply costs to the society that need to be reflected in AOPs as relevant consequences from chemical exposure. Notwithstanding the fact that there are studies that have already outlined, e.g., disability-adjusted life years due to diseases (Menzies, N. A., et al., 2023), the socio-economic costs of disease need to be more often considered and formalized, particularly in the case of exposome-induced diseases.
Here we proposed a new concept, the Cost Outcome Pathway (COP) that integrates the socio-economical cost (Cost Outcome, CO) into the AOP framework. As a case study, one AOP related to agrochemicals exposure (OPs including CPF) during neurodevelopment was designed using the AOP-helpFinder tool and scientific expertise’s. The proposed AOP was extended to a COP, by adding a ‘socio-economic KER’ describing socio-economic consequence.

Development strategy:
- Text-mining tool
- Scientific expertise & manual curation
- Refinement

Regulatory relevance (Impairment, Learning and memory):
A prime example of impairments in learning and memory as the adverse outcome for regulatory action is developmental lead exposure and IQ function in children (Bellinger, 2012). Most methods are well established in the published literature and many have been engaged to evaluate the effects of developmental thyroid disruption. The US EPA and OECD Developmental Neurotoxicity (DNT) Guidelines (OCSPP 870.6300 or OECD TG 426) as well as OECD TG 443 (OECD, 2018) both require testing of learning and memory (USEPA, 1998; OECD, 2007) advising to use the following tests passive avoidance, delayed-matching-to-position for the adult rat and for the infant rat, olfactory conditioning, Morris water maze, Biel or Cincinnati maze, radial arm maze, T-maze, and acquisition and retention of schedule-controlled behavior. These DNT Guidelines have been deemed valid to identify developmental neurotoxicity and adverse neurodevelopmental outcomes (Makris et al., 2009).
Also, in the frame of the OECD GD 43 (2008) on reproductive toxicity, learning and memory testing may have potential to be applied in the context of developmental neurotoxicity studies. However, many of the learning and memory tasks used in guideline studies may not readily detect subtle impairments in cognitive function associated with modest degrees of developmental thyroid disruption (Gilbert et al., 2012).

Regulatory relevance (decreased, Intellectual Quotient):
The regulatory significance of IQ loss lies in its potential long-term impacts on societal outcomes, such as educational attainment, workforce productivity, and overall economic development. The loss of IQ points, especially in children, can lead to reduced cognitive abilities and lower lifetime earnings. Consequently, the implementation of regulations to limit exposure to harmful substances is crucial for protecting future generations and ensuring societal well-being.

Regulatory relevance (increased, socio-economic burden):
Regulatory significance of the socio-economic burden refers to the extent to which the quantification and understanding of economic and socio-economic costs influence public policy, regulatory frameworks, and resource allocation. When the economic burden of an issue (such as a disease, environmental hazard, or social determinant) is demonstrated to be substantial, it can serve as a compelling rationale for government intervention.
This information can inform policymakers about the adverse effects of various exposures, such as environmental pollutants or socio-economic stressors. By structuring the associated socio-economic burden, it provides evidence-based insights that can guide regulatory action, risk assessment, and preventive strategies aimed at mitigating harm and protecting public health.
Policymakers have a vested interest not only in protecting public health and well-being, but also in reducing the economic burden associated with preventable exposures. Effective regulation can thus serve a dual purpose: safeguarding the population while simultaneously alleviating financial pressures on healthcare systems, social services, and the broader economy.
From the human perspective, diseases such as cancer or obesity (or recently Covid-19) do not represent the end point of a toxicity pathway (AOP), but rather the beginning of a broader set of socio-economic consequences. These conditions often lead to a cascade of burdens, including direct costs (such as medical treatment, care and reduced salary), indirect costs (such as productivity loss and long-term disability), and intangible costs (such as psychological distress and diminished quality of life). As such, the full impact of these diseases extends well beyond clinical outcomes, underscoring the need for comprehensive public health and regulatory responses.

Overall assessment:
The evidence supporting all the KERs and the ensuing COP was reviewed according to 7 features. These criteria are a set of requirements for providing adequate evidence of a causal relationship between two KEs.
Upstream event | Downstream event | KER ID | Biological applicability domain | Biological plausibility | Essentiality | Empirical evidence | Uncertainties & Inconsistencies | Modulation factors | Measurement method (downstream event) | References
Activation, RyR | Increased, glutamate | 3036 | Mammals | Moderate | Moderate | Moderate | Low | Co-activation with IP3R | Microdialysis, high-performance liquid chromatography & o-phthalalde hyde-derived fluorescence detection | Mori et al., 2005
Activation, IP3R | Increased, glutamate | 3037 | Mammals | Moderate | Moderate | Moderate | Low | Co-activation with RyR | Extreme liquid chromatograph, o-phthalalde hyde derivatized fluorescence detection | Yamamura et al., 2009
Increased, glutamate | decreased, Bcl-2 expression | 2868 | Mammals | High | Moderate | High | Low | - | Western Blot | Nishi et al., 1999 Phoraksa et al., 2023
Increased, glutamate | increased, Bax expression | 2869 | Mammals | High | Moderate | High | Low | - | Western Blot | Nishi et al., 1999 Phoraksa et al., 2023
Increased, glutamate | Activation, Microglia | 2861 | Mammals | Moderate | High | High | Low | - | Light microscopic examination Flowcytometry (CD11b) | Domercq et al., 2013 Sunkaria et al., 2014
Activation, Microglia | Neuroinflammation | 2862 | Mammals | High | High | High | Low | - | Sandwich ELISA | Sunkaria et al., 2014
Neuroinflammation | Cell injury/death | 1687 | Mammals | High | High | High | Low | - | Trypan blue staining | Boje & Arora, 1992
decreased, Bcl-2 expression | Cell injury/death | 2870 | Mammals | High | Moderate | High | Low | - | Western Blot of cleaved caspase 3, Hoechst 33258 staining | Lee et al., 2014
increased, Bax expression | Cell injury/death | 2871 | Mammals | High | Moderate | High | Low | - | Western Blot of cleaved caspase 3, Hoechst 33258 staining | Lee et al., 2014
Cell injury/death | Hippocampal Physiology, Altered | 2875 | rodents | High | High | High | Low | - | Hoechst staining & GFAP staining TUNEL | Wu et al., 2021 Huang et al., 2012
Hippocampal Physiology, Altered | Impairment, Learning and memory | 2864 | rodents | High | High | High | Low | - | Morris water maze test | Huang et al., 2012 Su et al., 2014
Impairment, Learning and memory | decreased, Intellectual Quotient | 2872 | 7-year-old children | Moderate | High | Moderate | Moderate | lifestyle habits | WISC-IV | Rauh et al., 2011 Bouchard et al., 2011
Regarding the uncertainties and inconsistencies, most KERs were labeled as ‘low’ as the scientific support was considered strong. However, the KER ID 2872 ‘Impairment, Learning and memory leads to decreased, Intellectual Quotient’ was considered with moderate uncertainty. In children aged 8 to 9, 3rd and 4th grade academic performances were both significantly influenced by IQ and study habits but not by short memory (Quilez-Robres, A., et al., 2021).
Study habits are non-cognitive variables considered to be the learning patterns that pupils set outside school, i.e. the systematic or disorganized, efficient, or non-productive way in which each student studies. As these so-called study habits can partly shape school results in the same way as IQ, we believe we can treat them as KER Known Modulating Factors, i.e. ‘modulating factors/variables known to alter quantitative aspects of the response-response function that describes the relationship between the two KEs’. In a wider context, we considered the personal lifestyle habits to be the KER Known Modulating Factors, i.e. habits not necessarily school dependent. By way of example, regular breakfast consumption has been correlated with a higher IQ in children (Liu, J., et al., 2013) while consuming screens such as television while eating has been linked to delayed language development in children (Yang, S., et al., 2024).

Domain of applicability:
- The biological applicability domain of the COP focuses on human beings. Although IQ can decline at any age, we aimed to characterize the reduction during neurodevelopment. However, the consequences of a drop in IQ can be felt over the long term in adults since several socio-economic impacts of IQ loss in early life (compensatory education, reduction in earnings, ...) occurs throughout life.

Known modulating factors:
Modulating Factor (MF) | Influence or Outcome | KER(s) involved
lifestyle habits | modulates Intellectual Quotient | Learning and memory to Intellectual Quotient Intellectual Quotiuent to socio-economic burden
- See section Overall Assessment of the AOP for details.

Potential applications:
This COP developed at an individual level, could be used at society level to assess chemicals risk reduction policies, and maybe linked to kinetics and toxicodynamic models such as quantitative AOP. At the EU level, consideration, and evaluation of IQ points loss due to exposure to chemicals has been used in policymaking in the framework of the EU REACH regulation, to help decide on market restrictions for lead in ammunition (ECHA, 2022) and lead in PVC (ECHA, 2017). Another example of use in policymaking is in France to justify new monitoring and intervention thresholds for lead blood levels (HCSP, 2014). This use in policy making relies on the addition of individual effects over the population affected by that policy. It is of note that there could be, in the case of IQ, economic systemic effects since a collective decrease in cognitive capacities could have long-term and far-reaching implications in terms of functioning of the society in many areas (education, innovation and research, ...).
The ongoing interest for AOPs is still growing in recent years. The scientific community is making a collaborative endeavor to enhance existing AOPs and propose new ones. The AOP framework is constantly evolving, and new proposals are put forward thanks to the crowdsourced collaboration. Six years after the original concept was proposed, J. Teeguarden et al., proposed the notion of Aggregate Exposure Pathway (AEP) to ramify AOPs by setting out an aggregation pathway for a chemical (Teeguarden, J. G., et al., 2016). In this case, the pathway illustrates the route taken by the chemical since its original use to the triggering of the MIE of the AOP. It is then possible to design new structures called AEP-AOP (Hines, D. E., et al., 2018).
The main innovation here is the evolution from AOP towards COP by adding a socio-economic term at the end of the toxicity pathway. On the one hand, the study demonstrated the scalability of the AOP-helpFinder tool, initially created in relation to conventional AOP events (MIEs, KEs, AOs). The use of such AI-based tools could be applied to any type of information (e.g., COs) and no longer be restricted to the PubMed database in such a way that text-mining and artificial intelligence technologies open up new horizons for massive data mining.
On the other hand, the COP framework can be applied to any AOP if there is a connection between an adverse effect and a socio-economic cost. It then reflects the economic burden borne by individuals and the care society has to take care of, that is the consequence of a biological endpoint. The last adverse effect making the AO-CO connection can be different from the decrease of IQ, as ADHD or autism are both associated with neurotoxicological effects and are socio-economic relevance.
More generally, COPs have a wider potential interest because several pathologies associated with chemical exposure can lead to significant economic costs for society, such as cancer or obesity (Luengo-Fernandez, R., et al., 2013; Wang, Y. C., et al., 2022), and many others. Recently, an excellent example has been the covid-19 pandemic which was subject to a colossal number of studies, some of which assessing the cost-of-illness of the disease (Wang, H., et al., 2023).
If AOP and diseases were more systematically extended as COPs, this would allow to describe and have a common understanding of the complex interconnections between exposures, socio-economic consequences. Therefore, COPs appear as a powerful tool to represent the exposome in a more holistic and consistent way, with potential to better design wide-ranging policy interventions to reduce the health and socio-economic impacts of environmental exposure to chemicals.